Amelogenesis imperfecta hypoplastic-hypomaturation with taurodontism
KEGG disease H00618
Category: Congenital malformation

Amelogenesis imperfecta hypoplastic-hypomaturation with taurodontism (AIHHT) is a condition characterized by enamel defects and enlarged pulp chambers. Unlike its allelic disorder trichodentoosseous dysplasia, AIHHT patients do not show hair and bone abnormalities. AIHHT is an autosomal dominant trait.

Genes:
  DLX3 (distal-less homeobox 3)

Parent group:
  Amelogenesis imperfecta

Classification:
  Human diseases in ICD-11 classification > 20 Developmental anomalies > Structural developmental anomalies primarily affecting one body system > Structural developmental anomalies of the face, mouth or teeth > LA30  Structural developmental anomalies of teeth and periodontal tissues

Comment:
  Amelogenesis imperfecta and trichodentoosseous dysplasia are described in H00615 and H00487, respectively.

Cross-references:
  ICD-11: LA30.6
  MeSH: C566293
  OMIM: 104510

References:
  Stephanopoulos G et al. Genes and related proteins involved in amelogenesis imperfecta. J Dent Res 84:1117-26 (2005) doi:10.1177/154405910508401206
  Crawford PJ et al. Amelogenesis imperfecta. Orphanet J Rare Dis 2:17 (2007) doi:10.1186/1750-1172-2-17
  Hu JC and Simmer JP. Developmental biology and genetics of dental malformations. Orthod Craniofac Res 10:45-52 (2007) doi:10.1111/j.1601-6343.2007.00384.x
  Dong J et al. DLX3 mutation associated with autosomal dominant amelogenesis imperfecta with taurodontism. Am J Med Genet A 133A:138-41 (2005) doi:10.1002/ajmg.a.30521
